Pathway of de novo lipogenesis and TAG synthesis
Insulin signaling in fatty acid and fat synthesis: a transcriptional perspective. Roger HF Wong, et al. Curr Opin Pharmacol. ;10(6):684-691. PMC3092640, Figure 2

Pathway of de novo lipogenesis and TAG synthesis. ACL, ATP-citrate lyase; ME, malic enzyme; ACC, acetyl-CoA carboxylase; FAS, fatty acid synthase; mGPAT, mitochondrial glycerol-3-phosphate acyltransferase; DGAT, diacylglycerol acyltransferase; GPAT, glycerol-3-phosphate acyltransferase; AGPAT, 1-acylglycerol-3-phosphate acyltransferase; PAP, phosphatidate phosphatase.

Candidate Homo sapiens genes, from OCR of the figure and alias matching: CD36, REG3A, ACLY, FAS, DGAT1, ACACA, PPAT, ACACB
